MNXR169438: reaction in the MetaNetX namespace

Reaction: octadecanoyl-CoA + taurine = H(+) + N-octadecanoyl-taurine + CoA
Mass and charge balanced.

The same reaction in each source database:
- Rhea 50112: taurine + octadecanoyl-CoA = N-octadecanoyl-taurine + CoA + H(+)
